Organism: Bos taurus (Bovine)

Member: Serine hydroxymethyltransferase, cytosolic, gene SHMT1, UniProt Q5E9P9, EC 2.1.2.1
  (6R)-5,10-methylene-5,6,7,8-tetrahydrofolate + glycine + H2O <=> (6S)-5,6,7,8-tetrahydrofolate + L-serine [RHEA:15481]
  L-allo-threonine => acetaldehyde + glycine [RHEA:26209]
  L-threonine => acetaldehyde + glycine [RHEA:19625]
  (3S)-3-hydroxy-N(6),N(6),N(6)-trimethyl-L-lysine => 4-(trimethylamino)butanal + glycine [RHEA:79695]
  L-threo-3-phenylserine => benzaldehyde + glycine [RHEA:21712]
  (6R)-5,10-methenyltetrahydrofolate + H2O => (6S)-5-formyl-5,6,7,8-tetrahydrofolate + H(+) [RHEA:34767]
  Cofactors: pyridoxal 5'-phosphate
  Location: Cytoplasm. Nucleus
  Function: Pyridoxal phosphate (PLP)-dependent enzyme that catalyzes the reversible conversion of serine and tetrahydrofolate (THF) to glycine and 5,10-methylene THF, serving as a critical component of the folate cycle and facilitating one-carbon biosynthetic reactions essential for methionine, purine, and pyrimidine synthesis (By similarity). While its central activity involves serine cleavage, the detailed catalytic mechanisms remain under study, including both retro-aldol cleavage of the PLP-serine C(alpha)-C(beta) bond followed by formaldehyde condensation with THF, and alternative nucleophilic displacement mechanisms of the C(alpha) atom of PLP-serine aldimine involving THF's N5 atom (By similarity). Also catalyzes the cleavage of various 3-hydroxy amino acids, such as L-allo-threonine, L-threonine and 3-phenylserine, forming glycine and the corresponding aldehyde through a retro-aldol process; additionally, it catalyzes the formation of 5-formyltetrahydrofolate from 5,10-methenyltetrahydrofolate. Also functions as a hydroxytrimethyllysine aldolase (HTMLA) catalyzing the second step of the carnitine biosynthesis pathway and exhibits substrate preference with the erythro (S,S) configuration, and more efficiency with L-allo-threonine (By similarity). In the nucleus, first functions as a lamin-binding scaffold protein that is essential for assembling the de novo thymidylate synthesis complex by co-localizing DHFR and TYMS with the nuclear lamina and anchoring the complex to DNA replication sites. Subsequently, provides one-carbon substrates, specifically (6R)-5,10-methylene-5,6,7,8-tetrahydrofolate, in situ for de novo dTMP synthesis to sustain DNA replication and repair during cell proliferation. Importantly, possesses RNA-binding capability, forming complexes that selectively regulate SHMT2 mRNA translation and dynamically modulate cytosolic and mitochondrial serine and glycine concentrations, thus influencing cellular metabolic status (By similarity).
  Evidence for the pathway: by similarity

Pathway: Amino-acid degradation in Bos taurus (Bovine).
